Type: protein
Organism: Homo sapiens

Targets:
1. [this protein] up-regulates the activity of RASGEF1A by binding. PMID 27058420
2. [this protein] up-regulates the activity of RASGEF1B by binding. PMID 27058420

Regulator: PLPPR1
Identifier: Q8TBJ4
Protein name: Phospholipid phosphatase-related protein type 1